Category: Adrenaline
Organism: Homo sapiens
Source: CellChatDB complex, pathway

Members (9):
1. ADRA1A, ADRA1B, ADRA1D, ADRA2A, ADRA2B, ADRA2C, ADRB1, ADRB2, ADRB3